# 2,5-dihydroxypyridine:oxygen 5,6-oxidoreductase
KEGG reaction R09125

Equation
2,5-Dihydroxypyridine + Oxygen <=> N-Formylmaleamic acid

Compounds
- Oxygen (C00007, O2)
- 2,5-Dihydroxypyridine (C01059, C5H5NO2)
- N-Formylmaleamic acid (C18232, C5H5NO4)

Substrate-product pairs
- 2,5-Dihydroxypyridine / N-Formylmaleamic acid (RC02430)

Pathways
- Nicotinate and nicotinamide metabolism (map00760)
- Metabolic pathways (map01100)
- Microbial metabolism in diverse environments (map01120)

Modules
- Nicotinate degradation, nicotinate => fumarate (M00622)

Enzymes
- 2,5-dihydroxypyridine 5,6-dioxygenase (EC 1.13.11.9)

Orthologs
- 2,5-dihydroxypyridine 5,6-dioxygenase (nicX, K18028)

Cross-references
- RHEA: 27525
